Pathway figure: Proposed carotenoid biosynthetic pathway in sweetpotato
Paper: Comparative transcriptome analysis implied a ZEP paralog was a key gene involved in carotenoid accumulation in yellow-fleshed sweetpotato. Keisuke Suematsu, et al. Sci Rep. 2020;10:20607. PMC7693279, F1

Caption: Proposed carotenoid biosynthetic pathway in sweetpotato. DXS 1-deoxy-d-xylulose 5-phosphate synthase, DXR 1-deoxy-d-xylulose 5-phosphate reductoisomerase, MCT 2-C-methyl-d-erythritol 4-phosphate cytidylyltransferase, CMK 4-(cytidine 5′-diphospho)-2-C-methyl-d-erythritol kinase, MDS 2-C-methyl-d-erythritol 2,4-cyclodiphosphate synthase, HDS 4-hydroxy-3-methylbut-2-enyl diphosphate synthase, HDR 4-hydroxy-3-methylbut-2-enyl diphosphate reductase, DMAPP dimethylallyl diphosphate, IPP isopentenyl pyrophosphate isomerase, GGPS geranylgeranyl pyrophosphate synthase, GGPP geranyl geranyl diphosphate, PSY phytoene synthase, Or orange, PDS phytoene desaturase, Z-ISO 15-cis-ζ-carotene isomerase, ZDS ζ-carotene desaturase, CRTISO carotenoid isomerase, LCYB lycopene β-cyclase, LCYE lycopene ε-cyclase, CHYB carotenoid β-hydroxylase, CHYE carotenoid ε-hydroxylase, CCD carotenoid cleavage dioxygenase, ZEP zeaxanthin epoxidase, VDE violaxanthin de-epoxidase, NXS neoxanthin synthase, NCED 9-cis-epoxycarotenoid dioxygenase.
